Asic4 (MGI:MGI:2652846)
GO-CAM causal activity model. Organism: Mus musculus.

Annotated activities:
- Asic4 acts causally upstream of or within behavioral fear response [mutant phenotype: PMID 25828470]